Abdominal obesity-metabolic syndrome
KEGG disease H02384
Also called: Metabolic syndrome X
Category: Endocrine and metabolic disease

Abdominal obesity-metabolic syndrome (AOMS) is also known as syndrome X or insulin resistance syndrome. Insulin resistance is a key abnormality associated with an atherogenic, prothrombotic, and inflammatory profile. The most prevalent form of this constellation of metabolic abnormalities is found in patients with abdominal obesity, especially with an excess of intra-abdominal or visceral adipose tissue. Recently, a few causative gene mutations have been reported.

Genes:
  (AOMS3) DYRK1B (dual specificity tyrosine phosphorylation regulated kinase 1B)
  (AOMS4) CELA2A (chymotrypsin like elastase 2A)

Classification:
  Human diseases in ICD-11 classification > 05 Endocrine, nutritional or metabolic diseases > Endocrine diseases > Other disorders of glucose regulation or pancreatic internal secretion > 5A44  Insulin-resistance syndromes

Cross-references:
  ICD-11: 5A44
  OMIM: 605552 615812 618620

References:
  Keramati AR et al. A form of the metabolic syndrome associated with mutations in DYRK1B. N Engl J Med 370:1909-1919 (2014) doi:10.1056/NEJMoa1301824
  Esteghamat F et al. CELA2A mutations predispose to early-onset atherosclerosis and metabolic syndrome and affect plasma insulin and platelet activation. Nat Genet 51:1233-1243 (2019) doi:10.1038/s41588-019-0470-3
  Reaven GM. Role of insulin resistance in human disease (syndrome X): an expanded definition. Annu Rev Med 44:121-31 (1993) PMID:8476236
  Despres JP et al. Abdominal obesity and the metabolic syndrome: contribution to global cardiometabolic risk. Arterioscler Thromb Vasc Biol 28:1039-49 (2008) doi:10.1161/ATVBAHA.107.159228
